A KEGG ortholog group

Reactions catalysed
- ATP + Acetate + CoA <=> ADP + Acetyl-CoA + Orthophosphate (R00229)
- ATP + Propanoate + CoA <=> ADP + Orthophosphate + Propanoyl-CoA (R00920)

Pathways
- Glycolysis / Gluconeogenesis (map00010)
- Pyruvate metabolism (map00620)
- Propanoate metabolism (map00640)
- Metabolic pathways (map01100)
- Microbial metabolism in diverse environments (map01120)

Functional classification
- KEGG Orthology (KO) > Brite Hierarchies > Protein families: metabolism > Lipid biosynthesis proteins
- Enzymes > 6. Ligases > 6.2  Forming carbon-sulfur bonds > 6.2.1  Acid-thiol ligases > 6.2.1.13  acetate---CoA ligase (ADP-forming)
- Lipid biosynthesis proteins > Acyl-CoA synthetase > Short/medium chain acyl-CoA synthetase

This ortholog is acetate---CoA ligase (ADP-forming) subunit beta.
KEGG ortholog K22224
Symbol: acdB
EC: 6.2.1.13

Cross-references
- COG: COG1042
- GO: 0043758

References
- Musfeldt M et al. Acetyl coenzyme A synthetase (ADP forming) from the hyperthermophilic Archaeon pyrococcus furiosus: identification, cloning, separate expression of the encoding genes, acdAI and acdBI, in Escherichia coli, and in vitro reconstitution of the active heterotetrameric enzyme from its recombinant subunits. J Bacteriol 181:5885-8 (1999) doi:10.1128/JB.181.18.5885-5888.1999
